Type: small molecule
Organism: Homo sapiens

Curated causal relations that act on it:
1. Multiaminoacyl-tRNA synthetase (complex: EEF1E1, EPRS1, DARS1, IARS1, QARS1, RARS1, MARS1, AIMP1, AIMP2, KARS1, LARS1) up-regulates the quantity of [this small molecule] by chemical modification.
  Evidence (PMID 28271488; Homo sapiens): Aminoacyl-tRNA synthetases (AARSs) are essential enzymes that specifically aminoacylate one tRNA molecule by the cognate amino acid. In mammals, nine synthetases, those specific for amino acids Arg, Asp, Gln, Glu, Ile, Leu, Lys, Met and Pro, associate into a multi-aminoacyl-tRNA synthetase complex, an association which is believed to play a key role in the cellular organization of translation, but also in the regulation of the translational and nontranslational functions of these enzymes.
2. aspartic acid (small molecule) up-regulates the quantity of [this small molecule] as its precursor.
  Evidence (PMID 28271488; Homo sapiens): Aminoacyl-tRNA synthetases (AARSs) are essential enzymes that specifically aminoacylate one tRNA molecule by the cognate amino acid. In mammals, nine synthetases, those specific for amino acids Arg, Asp, Gln, Glu, Ile, Leu, Lys, Met and Pro, associate into a multi-aminoacyl-tRNA synthetase complex, an association which is believed to play a key role in the cellular organization of translation, but also in the regulation of the translational and nontranslational functions of these enzymes.
3. tRNA(Asp) (small molecule) up-regulates the quantity of [this small molecule] as its precursor.
  Evidence (PMID 28271488; Homo sapiens): Aminoacyl-tRNA synthetases (AARSs) are essential enzymes that specifically aminoacylate one tRNA molecule by the cognate amino acid. In mammals, nine synthetases, those specific for amino acids Arg, Asp, Gln, Glu, Ile, Leu, Lys, Met and Pro, associate into a multi-aminoacyl-tRNA synthetase complex, an association which is believed to play a key role in the cellular organization of translation, but also in the regulation of the translational and nontranslational functions of these enzymes.
4. EEF1A1 (Elongation factor 1-alpha 1) up-regulates [this small molecule] by relocalization.
  Evidence (PMID 23699257; Homo sapiens): During protein synthesis, eEF1A binds to and delivers aminoacylated tRNAs (aa-tRNAs) to the elongating ribosome (Fig. 1). GTP bound to eEF1A is hydrolyzed upon codon-anticodon match between an aa-tRNA in the A site of the ribosome and mRNA bound to the ribosome.
5. EEF1A1P5 (Putative elongation factor 1-alpha-like 3) up-regulates [this small molecule] by relocalization.
  Evidence (PMID 23699257; Homo sapiens): During protein synthesis, eEF1A binds to and delivers aminoacylated tRNAs (aa-tRNAs) to the elongating ribosome (Fig. 1). GTP bound to eEF1A is hydrolyzed upon codon-anticodon match between an aa-tRNA in the A site of the ribosome and mRNA bound to the ribosome.
6. EEF1A2 (Elongation factor 1-alpha 2) up-regulates [this small molecule] by relocalization.
  Evidence (PMID 23699257; Homo sapiens): During protein synthesis, eEF1A binds to and delivers aminoacylated tRNAs (aa-tRNAs) to the elongating ribosome (Fig. 1). GTP bound to eEF1A is hydrolyzed upon codon-anticodon match between an aa-tRNA in the A site of the ribosome and mRNA bound to the ribosome.

Regulated entity: Asp-tRNA(Asp)
Identifier: CHEBI:29158